Reaction: dodecanoyl-pantetheine-4-phosphoryl-serine residue + alpha-Kdo-(2->4)-alpha-Kdo-(2->6)-lipid IVA (P. putida) = a soluble [acyl-carrier protein] + alpha-Kdo-(2->4)-alpha-Kdo-(2->6)-(lauroyl)-lipid IVA (P. putida)
Mass and charge balanced.

The same reaction in each source database:
- MetaCyc: a dodecanoyl-[acp] + alpha-Kdo-(2->4)-alpha-Kdo-(2->6)-lipid IVA (P. putida) => alpha-Kdo-(2->4)-alpha-Kdo-(2->6)-(lauroyl)-lipid IVA (P. putida) + a soluble [acyl-carrier protein]

Names: Kdo2-lipid IVA acyltransferase
EC numbers: 2.3.1.241 (Kdo2-lipid IVA acyltransferase)
Source identifiers: MetaCyc RXN-20792
MetaNetX MNXR165090
